Caption: Overview of the Notch signaling pathway and pivotal targets
Paper: Notch signaling in diabetic kidney disease: recent progress. Zhi-Hui Wang, et al. Front Endocrinol (Lausanne). 2025;16(NA). PMC12350112, F1
Pathway figure: Notch signaling in diabetic kidney disease: recent progress
